A drug

Properties
- Formula: C12H13NO3
- Exact mass: 219.0895
- Mol weight: 219.24

Efficacy
- Nootropic

Class
- Neuropsychiatric agent
- DG01969  Racetam derivative, nootropic

Name of this drug: Aniracetam (JAN/USAN/INN)
KEGG drug D01883

Classification
- Anatomical Therapeutic Chemical (ATC) classification > N NERVOUS SYSTEM > N06 PSYCHOANALEPTICS > N06B PSYCHOSTIMULANTS, AGENTS USED FOR ADHD AND NOOTROPICS > N06BX Other psychostimulants and nootropics > N06BX11 Aniracetam
- Drug groups > Neuropsychiatric agent > DG01969  Racetam derivative, nootropic

Comment
- Mental performance enhancer
- Same as: C13355
- ATC code: N06BX11

Cross-references
- CAS: 72432-10-1
- PubChem: 7848945
- ChEBI: 47943
- PDB-CCD: 4MP[PDBj]
- LigandBox: D01883
- J-GLOBAL: J18.602C
